Relations between molecules in a Homo sapiens pathway from PathBank.
Pathway Commons derived these pairs by rule from the database's reactions. Any PMIDs belong to those reactions, and may not test the pair.

- ADH1A catalyses a step that precedes the step catalysed by ALDH3A1 [PMID 2296157, 3466164, 6487654, 9823300, 10424772, 11762128 and 4 more].
- Each of 2-Phenyl-1,3-propanediol monocarbamate, 4-Hydroxy-5-phenyltetrahydro-1,3-oxazin-2-one is consumed under control of ADH1A.
- felbamate is consumed under control of CYP2E1 [PMID 35786679]; CYP3A4.
- 3-Carbamoyl-2-phenylpropionaldehyde is consumed under control of ALDH3A1.
- 2-Phenyl-1,3-propanediol monocarbamate is used to produce 3-Carbamoyl-2-phenylpropionaldehyde.
- felbamate is used to produce 2-Hydroxyfelbamate, 2-Phenyl-1,3-propanediol monocarbamate, p-Hydroxyfelbamate.
- 3-Carbamoyl-2-phenylpropionaldehyde is used to produce 3-Carbamoyl-2-phenylpropionic acid, 4-Hydroxy-5-phenyltetrahydro-1,3-oxazin-2-one, Atropaldehyde.
- 4-Hydroxy-5-phenyltetrahydro-1,3-oxazin-2-one is used to produce 3-Carbamoyl-2-phenylpropionaldehyde, 5-Phenyl-1,3-oxazinane-2,4-dione.
- 5-Phenyl-1,3-oxazinane-2,4-dione is used to produce 3-Carbamoyl-2-phenylpropionic acid.
- ADH1A controls production of 3-Carbamoyl-2-phenylpropionaldehyde, 5-Phenyl-1,3-oxazinane-2,4-dione.
- ALDH3A1 controls production of 3-Carbamoyl-2-phenylpropionic acid.
- Each of CYP2E1, CYP3A4 controls production of 2-Hydroxyfelbamate, p-Hydroxyfelbamate.

Genes (4): ADH1A, ALDH3A1, CYP2E1, CYP3A4
Small molecules (9): 2-Hydroxyfelbamate; 2-Phenyl-1,3-propanediol monocarbamate; 3-Carbamoyl-2-phenylpropionaldehyde; 3-Carbamoyl-2-phenylpropionic acid; 4-Hydroxy-5-phenyltetrahydro-1,3-oxazin-2-one; 5-Phenyl-1,3-oxazinane-2,4-dione; Atropaldehyde; felbamate; p-Hydroxyfelbamate

Pathway: Felbamate Metabolism Pathway